HTR3A (Homo sapiens): relations recorded in Comparative Toxicogenomics Database
Pathway Commons computed the links between genes from records about chemicals. Many just mean that two genes share a chemical or a treatment in the cited papers.

HTR3A changes the state of CXCL8 [PMID 15802305]; IL1B [PMID 15802305]; IL6 [PMID 15802305].
HTR3A has its expression controlled by ESR2 [PMID 19059307]; NOG [PMID 27188386].
HTR3A has its state changed by CALY [PMID 17360702, 30753204]; CAT [PMID 11435997, 17360702]; CYP2D6 [PMID 17360702, 26763401]; DISC1 [PMID 17360702, 26754951]; GDNF [PMID 12213621, 17360702]; HMOX1 [PMID 17360702, 18799798]; HTR1D [PMID 17203304, 17360702]; ITGB3 [PMID 16724005, 17203304, 17360702]; MAOA [PMID 17360702, 18405062]; PARP1 [PMID 17360702, 21990073]; SLC18A2 [PMID 17360702, 18533268, 29908239]; SLC22A3 [PMID 9830022, 17360702, 20858707]; SLC29A4 [PMID 17360702, 20858707]; SLC6A3 [PMID 11719704, 16005927, 17250655, 17360702, 18614672, 19032594 and 6 more]; SLC6A4 [PMID 17203304, 17360702]; SNCA [PMID 17131421, 17360702, 19032594, 22319455, 27026137]; TH [PMID 10661506, 17360702, 19815691, 21310168]; TNF [PMID 14999072, 17360702]; TPH1 [PMID 17203304, 17360702, 18405062]; TRAP1 [PMID 17360702, 22319455]; VDR [PMID 17360702, 27450565].
HTR3A is affected by 2-methylserotonin; 5-aza-2'-deoxycytidine [PMID 23300844]; 6alpha-methylprednisolone [PMID 15329590]; CGP 52608 [PMID 28238834]; GR 65630; N,N-diethyl-m-toluamide [PMID 27091632]; O-methyleugenol [PMID 32234424]; Ondansetron [PMID 21486038]; Polygodial [PMID 26456648]; Ramosetron hydrochloride [PMID 15329590]; Rosiglitazone [PMID 25572481]; Thymol [PMID 26456648]; aflatoxin B1 [PMID 27153756]; alfentanil [PMID 18635474]; amphotericin B [PMID 28534445]; atrazine [PMID 22378314]; benzo[a]pyrene [PMID 27901495, 32234424]; bisphenol A [PMID 31601247, 34743013]; butan-1-ol [PMID 17360702]; cadmium dichloride [PMID 26472689]; caffeine [PMID 35940281]; capsaicin [PMID 26456648]; carvacrol [PMID 26456648]; cisplatin [PMID 23300844]; citronellol [PMID 26456648].
HTR3A is affected by clozapine; dexamethasone [PMID 15329590]; dopamine; dorsomorphin [PMID 27188386]; entinostat [PMID 26272509, 27188386]; ethanol [PMID 17360702]; fipronil [PMID 27091632]; fulvestrant [PMID 31601247]; geraniol [PMID 26456648]; gingerol [PMID 26456648]; hydromorphone [PMID 18635474]; metoclopramide [PMID 15329590, 16041395]; octanol [PMID 17360702]; propan-1-ol [PMID 17360702]; raloxifene hydrochloride [PMID 19059307]; remifentanil [PMID 18635474]; serotonin; sodium arsenite [PMID 12760830]; sufentanil [PMID 18635474]; tamoxifen [PMID 14699072, 19059307]; valproic acid [PMID 24383497, 25979313, 28001369]; vortioxetine.
HTR3A is in a complex with HTR3B [PMID 14681455, 16116092, 17392525, 24528238]; RORA.